Curated chemical-gene interactions, Comparative Toxicogenomics Database
Organism: Mus musculus

The compound results in increased expression of mRNA:
- Mtor, Prkaa2 (PMID 36822333)
- Ppargc1a (PMID 17446185)

The compound affects the expression of mRNA:
- Igf1, Pik3r1 (PMID 36822333)

The compound results in decreased secretion of protein:
- Tnf (PMID 10229875)

The compound results in increased expression of protein:
- Ucp1 (PMID 10465291)

Interactions in context:
- the compound binds to and results in increased activity of ADRB2 protein (PMID 19120125)

Effects on cell and tissue processes:
- the compound results in increased gamma-aminobutyric acid import, in Frontal Lobe (PMID 30170018)
- the compound results in decreased leukocyte degranulation, in Joints, Mast Cells (PMID 10229875)
- the compound results in increased lipid catabolic process, in Adipocytes, Brown, Cell Line (PMID 2877896)
- 11-fluoro-7-(14,14,15,15-pentafluoro-6-methyl-10-thia-6-azapentadecyl)estra-1,3-5(10)-triene-3,17-diol inhibits the reaction [the compound affects myotube differentiation], in Muscle Cells, Cell Line (PMID 36822333)
- the compound affects myotube differentiation, in Muscle Cells, Cell Line (PMID 36822333)
- Dexamethasone inhibits the reaction [the compound affects myotube differentiation], in Muscle Cells, Cell Line (PMID 36822333)
- Flutamide inhibits the reaction [the compound affects myotube differentiation], in Muscle Cells, Cell Line (PMID 36822333)
- [Formoterol Fumarate co-treated with the compound] affects myotube differentiation, in Muscle Cells, Cell Line (PMID 36822333)
- ICI 118551 inhibits the reaction [the compound affects myotube differentiation], in Muscle Cells, Cell Line (PMID 36822333)

Compound: Albuterol (MeSH D000420)
